Relations of Homo sapiens HEATR9 in Comparative Toxicogenomics Database, through Pathway Commons

HEATR9 is affected by S-(1,2-dichlorovinyl)-L-cysteine [PMID 35811015]; aristolochic acid A [PMID 33212167]; benzo[a]pyrene [PMID 27901495]; cadmium atom [PMID 35301059]; diuron [PMID 35967413]; lipopolysaccharide [PMID 35811015].